One subsystem of Curated model of A. baumannii ATCC 19606 (BioModels MODEL2406250008), a genome-scale metabolic model of Acinetobacter baumannii ATCC 19606 = CIP 70.34 = JCM 6841: 1 reaction.

- dTDP-glucose => dTDP-4-oxo-6-deoxy-D-glucose + H2O in the cytoplasm. dTDPglucose 4,6-hydro-lyase (EC 4.2.1.46), no gene assigned.

Subsystem: Biosynthesis of vancomycin group antibiotics